Reactions recorded in BMDB (Bos taurus)

LPA(16:0/0:0) + Stearoyl-CoA => Coenzyme A + PA(16:0/18:0); enzyme: 1-acyl-sn-glycerol-3-phosphate acyltransferase alpha
LPA(16:0/0:0) + Oleoyl-CoA => Coenzyme A + PA(16:0/18:1(9Z)); enzyme: 1-acyl-sn-glycerol-3-phosphate acyltransferase alpha
LPA(16:0/0:0) + Gamma-linolenoyl-CoA => Coenzyme A + PA(16:0/18:3(6Z,9Z,12Z)); enzyme: 1-acyl-sn-glycerol-3-phosphate acyltransferase alpha
LPA(16:0/0:0) + Eicosanoyl-CoA => Coenzyme A + PA(16:0/20:0); enzyme: 1-acyl-sn-glycerol-3-phosphate acyltransferase alpha
LPA(16:0/0:0) + Gondoyl-CoA => Coenzyme A + PA(16:0/20:1(11Z)); enzyme: 1-acyl-sn-glycerol-3-phosphate acyltransferase alpha
LPA(16:0/0:0) + Docosanoyl-CoA => Coenzyme A + PA(16:0/22:0); enzyme: 1-acyl-sn-glycerol-3-phosphate acyltransferase alpha
LPA(16:0/0:0) + Erucoyl-CoA => Coenzyme A + PA(16:0/22:1(13Z)); enzyme: 1-acyl-sn-glycerol-3-phosphate acyltransferase alpha
LPA(18:0/0:0) + Stearoyl-CoA => Coenzyme A + PA(18:0/18:0); enzyme: 1-acyl-sn-glycerol-3-phosphate acyltransferase alpha
LPA(18:0/0:0) + Oleoyl-CoA => Coenzyme A + PA(18:0/18:1(9Z)); enzyme: 1-acyl-sn-glycerol-3-phosphate acyltransferase alpha
LPA(18:0/0:0) + Gamma-linolenoyl-CoA => Coenzyme A + PA(18:0/18:3(6Z,9Z,12Z)); enzyme: 1-acyl-sn-glycerol-3-phosphate acyltransferase alpha
LPA(18:0/0:0) + Eicosanoyl-CoA => Coenzyme A + PA(18:0/20:0); enzyme: 1-acyl-sn-glycerol-3-phosphate acyltransferase alpha
LPA(18:0/0:0) + Gondoyl-CoA => Coenzyme A + PA(18:0/20:1(11Z)); enzyme: 1-acyl-sn-glycerol-3-phosphate acyltransferase alpha
LPA(18:0/0:0) + Docosanoyl-CoA => Coenzyme A + PA(18:0/22:0); enzyme: 1-acyl-sn-glycerol-3-phosphate acyltransferase alpha
LPA(18:0/0:0) + Erucoyl-CoA => Coenzyme A + PA(18:0/22:1(13Z)); enzyme: 1-acyl-sn-glycerol-3-phosphate acyltransferase alpha
LysoPA(18:1(11Z)/0:0) + Oleoyl-CoA => Coenzyme A + PA(18:1(11Z)/18:1(9Z)); enzyme: 1-acyl-sn-glycerol-3-phosphate acyltransferase alpha
LysoPA(18:1(11Z)/0:0) + Gamma-linolenoyl-CoA => Coenzyme A + PA(18:1(11Z)/18:3(6Z,9Z,12Z)); enzyme: 1-acyl-sn-glycerol-3-phosphate acyltransferase alpha
LysoPA(18:1(11Z)/0:0) + Eicosanoyl-CoA => Coenzyme A + PA(18:1(11Z)/20:0); enzyme: 1-acyl-sn-glycerol-3-phosphate acyltransferase alpha
LysoPA(18:1(11Z)/0:0) + Gondoyl-CoA => Coenzyme A + PA(18:1(11Z)/20:1(11Z)); enzyme: 1-acyl-sn-glycerol-3-phosphate acyltransferase alpha
LysoPA(18:1(11Z)/0:0) + Docosanoyl-CoA => Coenzyme A + PA(18:1(11Z)/22:0); enzyme: 1-acyl-sn-glycerol-3-phosphate acyltransferase alpha
LysoPA(18:1(11Z)/0:0) + Erucoyl-CoA => Coenzyme A + PA(18:1(11Z)/22:1(13Z)); enzyme: 1-acyl-sn-glycerol-3-phosphate acyltransferase alpha
LysoPA(18:1(9Z)/0:0) + Oleoyl-CoA => Coenzyme A + PA(18:1(9Z)/18:1(9Z)); enzyme: 1-acyl-sn-glycerol-3-phosphate acyltransferase alpha
LysoPA(18:1(9Z)/0:0) + Gamma-linolenoyl-CoA => Coenzyme A + PA(18:1(9Z)/18:3(6Z,9Z,12Z)); enzyme: 1-acyl-sn-glycerol-3-phosphate acyltransferase alpha
LysoPA(18:1(9Z)/0:0) + Eicosanoyl-CoA => Coenzyme A + PA(18:1(9Z)/20:0); enzyme: 1-acyl-sn-glycerol-3-phosphate acyltransferase alpha
LysoPA(18:1(9Z)/0:0) + Gondoyl-CoA => Coenzyme A + PA(18:1(9Z)/20:1(11Z)); enzyme: 1-acyl-sn-glycerol-3-phosphate acyltransferase alpha
LysoPA(18:1(9Z)/0:0) + Docosanoyl-CoA => Coenzyme A + PA(18:1(9Z)/22:0); enzyme: 1-acyl-sn-glycerol-3-phosphate acyltransferase alpha
LysoPA(18:1(9Z)/0:0) + Erucoyl-CoA => Coenzyme A + PA(18:1(9Z)/22:1(13Z)); enzyme: 1-acyl-sn-glycerol-3-phosphate acyltransferase alpha
LysoPA(18:2(9Z,12Z)/0:0) + Gamma-linolenoyl-CoA => Coenzyme A + PA(18:2(9Z,12Z)/18:3(6Z,9Z,12Z)); enzyme: 1-acyl-sn-glycerol-3-phosphate acyltransferase alpha
LysoPA(18:2(9Z,12Z)/0:0) + Eicosanoyl-CoA => Coenzyme A + PA(18:2(9Z,12Z)/20:0); enzyme: 1-acyl-sn-glycerol-3-phosphate acyltransferase alpha
LysoPA(18:2(9Z,12Z)/0:0) + Gondoyl-CoA => Coenzyme A + PA(18:2(9Z,12Z)/20:1(11Z)); enzyme: 1-acyl-sn-glycerol-3-phosphate acyltransferase alpha
LysoPA(18:2(9Z,12Z)/0:0) + Docosanoyl-CoA => Coenzyme A + PA(18:2(9Z,12Z)/22:0); enzyme: 1-acyl-sn-glycerol-3-phosphate acyltransferase alpha
LysoPA(18:2(9Z,12Z)/0:0) + Erucoyl-CoA => Coenzyme A + PA(18:2(9Z,12Z)/22:1(13Z)); enzyme: 1-acyl-sn-glycerol-3-phosphate acyltransferase alpha
LysoPA(18:3(6Z,9Z,12Z)/0:0) + Gamma-linolenoyl-CoA => Coenzyme A + PA(18:3(6Z,9Z,12Z)/18:3(6Z,9Z,12Z)); enzyme: 1-acyl-sn-glycerol-3-phosphate acyltransferase alpha
LysoPA(18:3(6Z,9Z,12Z)/0:0) + Eicosanoyl-CoA => Coenzyme A + PA(18:3(6Z,9Z,12Z)/20:0); enzyme: 1-acyl-sn-glycerol-3-phosphate acyltransferase alpha
LysoPA(18:3(6Z,9Z,12Z)/0:0) + Gondoyl-CoA => Coenzyme A + PA(18:3(6Z,9Z,12Z)/20:1(11Z)); enzyme: 1-acyl-sn-glycerol-3-phosphate acyltransferase alpha
LysoPA(18:3(6Z,9Z,12Z)/0:0) + Docosanoyl-CoA => Coenzyme A + PA(18:3(6Z,9Z,12Z)/22:0); enzyme: 1-acyl-sn-glycerol-3-phosphate acyltransferase alpha
LysoPA(18:3(6Z,9Z,12Z)/0:0) + Erucoyl-CoA => Coenzyme A + PA(18:3(6Z,9Z,12Z)/22:1(13Z)); enzyme: 1-acyl-sn-glycerol-3-phosphate acyltransferase alpha
LysoPA(18:3(9Z,12Z,15Z)/0:0) + Eicosanoyl-CoA => Coenzyme A + PA(18:3(9Z,12Z,15Z)/20:0); enzyme: 1-acyl-sn-glycerol-3-phosphate acyltransferase alpha
LysoPA(18:3(9Z,12Z,15Z)/0:0) + Gondoyl-CoA => Coenzyme A + PA(18:3(9Z,12Z,15Z)/20:1(11Z)); enzyme: 1-acyl-sn-glycerol-3-phosphate acyltransferase alpha
LysoPA(18:3(9Z,12Z,15Z)/0:0) + Docosanoyl-CoA => Coenzyme A + PA(18:3(9Z,12Z,15Z)/22:0); enzyme: 1-acyl-sn-glycerol-3-phosphate acyltransferase alpha
LysoPA(18:3(9Z,12Z,15Z)/0:0) + Erucoyl-CoA => Coenzyme A + PA(18:3(9Z,12Z,15Z)/22:1(13Z)); enzyme: 1-acyl-sn-glycerol-3-phosphate acyltransferase alpha
LysoPA(20:0/0:0) + Eicosanoyl-CoA => Coenzyme A + PA(20:0/20:0); enzyme: 1-acyl-sn-glycerol-3-phosphate acyltransferase alpha
LysoPA(20:0/0:0) + Gondoyl-CoA => Coenzyme A + PA(20:0/20:1(11Z)); enzyme: 1-acyl-sn-glycerol-3-phosphate acyltransferase alpha
LysoPA(20:0/0:0) + Docosanoyl-CoA => Coenzyme A + PA(20:0/22:0); enzyme: 1-acyl-sn-glycerol-3-phosphate acyltransferase alpha
LysoPA(20:0/0:0) + Erucoyl-CoA => Coenzyme A + PA(20:0/22:1(13Z)); enzyme: 1-acyl-sn-glycerol-3-phosphate acyltransferase alpha
LysoPA(20:1(11Z)/0:0) + Gondoyl-CoA => Coenzyme A + PA(20:1(11Z)/20:1(11Z)); enzyme: 1-acyl-sn-glycerol-3-phosphate acyltransferase alpha
LysoPA(20:1(11Z)/0:0) + Docosanoyl-CoA => Coenzyme A + PA(20:1(11Z)/22:0); enzyme: 1-acyl-sn-glycerol-3-phosphate acyltransferase alpha
LysoPA(20:1(11Z)/0:0) + Erucoyl-CoA => Coenzyme A + PA(20:1(11Z)/22:1(13Z)); enzyme: 1-acyl-sn-glycerol-3-phosphate acyltransferase alpha
LysoPA(22:0/0:0) + Docosanoyl-CoA => Coenzyme A + PA(22:0/22:0); enzyme: 1-acyl-sn-glycerol-3-phosphate acyltransferase alpha
LysoPA(22:0/0:0) + Erucoyl-CoA => Coenzyme A + PA(22:0/22:1(13Z)); enzyme: 1-acyl-sn-glycerol-3-phosphate acyltransferase alpha
LysoPA(22:1(13Z)/0:0) + Erucoyl-CoA => Coenzyme A + PA(22:1(13Z)/22:1(13Z)); enzyme: 1-acyl-sn-glycerol-3-phosphate acyltransferase alpha
LPA(16:0/0:0) => PA(16:0/16:0); enzyme: 1-acyl-sn-glycerol-3-phosphate acyltransferase alpha
Palmityl-CoA + LPA(16:0/0:0) => PA(16:0/16:0) + Coenzyme A; enzyme: 1-acyl-sn-glycerol-3-phosphate acyltransferase alpha
PGP(16:0/16:0) + Water => PG(16:0/16:0) + Hydrogen phosphate; enzyme: protein tyrosine phosphatase mitochondrial 1
Water + an L-1-phosphatidylglycerol-phosphate => an L-1-phosphatidyl-glycerol + Hydrogen phosphate; enzyme: protein tyrosine phosphatase mitochondrial 1
PGP(16:0/16:1(9Z)) + Water => PG(16:0/16:1(9Z)) + Hydrogen phosphate; enzyme: protein tyrosine phosphatase mitochondrial 1
PGP(16:0/18:0) + Water => PG(16:0/18:0) + Hydrogen phosphate; enzyme: protein tyrosine phosphatase mitochondrial 1
PGP(16:0/18:1(11Z)) + Water => PG(16:0/18:1(11Z)) + Hydrogen phosphate; enzyme: protein tyrosine phosphatase mitochondrial 1
PGP(16:0/18:1(9Z)) + Water => PG(16:0/18:1(9Z)) + Hydrogen phosphate; enzyme: protein tyrosine phosphatase mitochondrial 1
PGP(16:0/18:2(9Z,12Z)) + Water => PG(16:0/18:2(9Z,12Z)) + Hydrogen phosphate; enzyme: protein tyrosine phosphatase mitochondrial 1
PGP(16:0/20:4(5Z,8Z,11Z,14Z)) + Water => PG(16:0/20:4(5Z,8Z,11Z,14Z)) + Hydrogen phosphate; enzyme: protein tyrosine phosphatase mitochondrial 1